Pathway figure: Precise Identification of Recurrent Somatic Mutations in Oral Cancer Through Whole-Exome Sequencing Using Multiple Mutation Calling Pipelines
Paper: Precise Identification of Recurrent Somatic Mutations in Oral Cancer Through Whole-Exome Sequencing Using Multiple Mutation Calling Pipelines. Li-Han Lin, et al. Front Oncol. 2021;11:741626. PMC8666431, F7
Possible Homo sapiens genes, matched automatically to the figure's text: FGFR1, PIK3CA, IGF2R, EP300, ADCY2, ITPR2, ITPR1, EGFR, FGFR2, ALK, PLCB3, PLCB1, PRKCA, PRKCG, FGFR3, ROS1

Caption: The landscape of major altered genes and significantly altered pathways in OSCC. The NFκB signaling (A) and calcium signaling pathways (B) were identified by IPA canonical pathway analysis. Pill illustrations show FDA approved drugs which are targeting receptor tyrosine kinase families and PIK3CA. Genes were assigned to each pathway and represented with their mutation frequencies (orange font: top 200 frequently mutated genes [≥8%] which were imported into the IPA analysis; gray font: genes with <8% mutation frequencies which were not included in IPA analysis).
